Glutathione biosynthesis in Buchnera aphidicola subsp. Schizaphis graminum (strain Sg)

Class: Sulfur metabolism

Sub-pathway: glutathione from L-cysteine and L-glutamate
Step 1 of 2: Glutamate--cysteine ligase, gene gshA (BUsg_392), UniProt P58994, EC 6.3.2.2
  L-cysteine + L-glutamate + ATP = gamma-L-glutamyl-L-cysteine + ADP + phosphate + H(+) [RHEA:13285]
Step 2 of 2: Glutathione synthetase, gene gshB (BUsg_529), UniProt Q8K931, EC 6.3.2.3
  gamma-L-glutamyl-L-cysteine + glycine + ATP = glutathione + ADP + phosphate + H(+) [RHEA:13557]
  Cofactors: Mg(2+), Mn(2+)
  Evidence for the pathway: by sequence model
